Pathway figure: Schematic diagram of the cholinergic anti-inflammatory pathway (CAP)
Paper: A Review of Experimental Evidence Linking Neurotoxic Organophosphorus Compounds and Inflammation. Christopher N. Banks, et al. Neurotoxicology. ;33(3):575-584. PMC3358519, F1
Possible Homo sapiens genes, matched automatically to the figure's text: ACHE, STAT3, JAK2

Caption: Schematic diagram of the cholinergic anti-inflammatory pathway (CAP). Stimulation of the vagus nerve induces acetylcholine (ACh) release, which binds to a7-nicotinic acetylcholine receptors (nAChR) on macrophages. Activation of a7-nAChR initiates the Jak2- STAT3 signaling pathway, and inhibits NF-kB nuclear translocation, leading to the inhibition of pro-inflammatory cytokine release. OP exposure should activate CAP by inhibiting acetylcholinesterase (AChE), causing an increase in acetylcholine levels.
